Tomm40l (MGI:MGI:3589112)
GO-CAM causal activity model. Organism: Mus musculus.

Other statements:
- Tomm40l (located in mitochondrion) [high throughput direct assay: PMID 18614015]